7,12-Decaketide intermediate 1 (cpd19601) in ModelSEED biochemistry

formula C20H19O9RS, charge 0; SMILES *SC(=O)CC(=O)CC(=O)Cc1cc(O)cc(O)c1C(=O)CC(=O)CC(=O)CC(C)=O

KEGG C18336

Formed in:
- 3,5,7,9,11,13,15,17,19-Nonaoxo-eicosanoyl-[acp] <=> H2O + 7,12-Decaketide intermediate 1 (rxn16128, EC 4.2.1.-)
Consumed in:
- 7,12-Decaketide intermediate 1 <=> Decaketide tricyclic intermediate (rxn16191)